Reaction: D-allopyranose (MNXM732105) [side 1] = D-allopyranose (MNXM732105) [side 2]
Mass and charge balanced. Transport between compartments.

The same reaction in each source database:
- ModelSEED: D-Allose [inside] = D-Allose [outside]
- ModelSEED: D-Allose [outside] = D-Allose [inside]

Names: Allose transport via diffusion (extracellular to periplasm); ALLtex; Allose transport via diffusion; TRANS-RXNAVI-26433.ce.brachyexp.ALLOSE_ALLOSE

Source identifiers: ModelSEED rxn08115, ModelSEED rxn29372
MetaNetX MNXR152958
